Reaction: AH2 (MNXM1102421) + (3R,5S)-1-pyrroline-3-hydroxy-5-carboxylate (MNXM1372469) = A (MNXM35) + trans-4-hydroxy-L-proline (MNXM736064)
Not balanced or not checked.
Compounds:
- AH2 (MNXM1102421; seedM:cpd11610)
- (3R,5S)-1-pyrroline-3-hydroxy-5-carboxylate (MNXM1372469; chebi:62612), C5H6NO3, charge -1, SMILES O=C([O-])[C@@H]1C[C@@H](O)C=N1
- A (MNXM35; chebi:13193), H4*, charge 0, SMILES [H][*]([H])([H])[H]
- trans-4-hydroxy-L-proline (MNXM736064; chebi:58375), C5H9NO3, charge 0, SMILES O=C([O-])[C@@H]1C[C@@H](O)C[NH2+]1

The same reaction in each source database:
- ModelSEED: trans-4-Hydroxy-L-proline + A = 3-Hydroxy-L-1-pyrroline-5-carboxylate + AH2

Names: CHLREDRAFT_146649 proline oxidase  [SP:A8HM76_CHLRE]; CHLREDRAFT_146649 proline oxidase [SP:A8HM76_CHLRE]; R_R03295_c; trans-4-Hydroxy-L-proline:(acceptor) oxidoreductase
EC numbers: 1.5.99.8 (Transferred entry: 1.5.5.2)
Source identifiers: ModelSEED rxn06358
MetaNetX MNXR135225
